Pathway figure: Dynamic Analysis of IRS-PKR Signaling in Liver Cells: A Discrete Modeling Approach
Paper: A Dynamic Analysis of IRS-PKR Signaling in Liver Cells: A Discrete Modeling Approach. Ming Wu, et al. PLoS One. 2009;4(12):e8040. PMC2779448, Figure 7

Caption: The direct interaction between PP2A and AKT is removed. The ERK feedback is removed, together with the downstream factors in the ERK pathway that do not have an effect on the regulation of insulin signaling.
